Glycine biosynthesis in Bifidobacterium longum subsp. infantis (strain ATCC 15697 / DSM 20088 / JCM 1222 / NCTC 11817 / S12)

Class: Amino-acid biosynthesis

Sub-pathway: glycine from L-serine
Step 1 of 1: Serine hydroxymethyltransferase, gene glyA (BLIJ_1912), UniProt B7GTL3, EC 2.1.2.1
  (6R)-5,10-methylene-5,6,7,8-tetrahydrofolate + glycine + H2O = (6S)-5,6,7,8-tetrahydrofolate + L-serine [RHEA:15481]
  Cofactors: pyridoxal 5'-phosphate
  Location: Cytoplasm
  Function: Catalyzes the reversible interconversion of serine and glycine with tetrahydrofolate (THF) serving as the one-carbon carrier. This reaction serves as the major source of one-carbon groups required for the biosynthesis of purines, thymidylate, methionine, and other important biomolecules. Also exhibits THF-independent aldolase activity toward beta-hydroxyamino acids, producing glycine and aldehydes, via a retro-aldol mechanism.
  Evidence for the pathway: by sequence model
